UPR disease biomarkers and therapeutic targets
Endoplasmic reticulum stress signalling – from basic mechanisms to clinical applications. Aitor Almanza, et al. FEBS J. 2019 Jan;286(2):241-278. PMC7379631, F3

UPR disease biomarkers and therapeutic targets. Schematic representation of the UPR signalling pathway as defined in Fig. and annotated with the relevance to disease of each component. The colour code indicates the type of disease (cancer: orange; metabolic disease: red; degenerative disease: blue; infectious disease: green; inflammatory disease: pink) and the lines indicate the role as biomarker (continuous line) or therapeutic target (dashed line).

Automatic matches of the figure's words to Homo sapiens gene names (unchecked): PDIA6, PDIA5, ATF6, CREB3L3, EIF2A, TRAF2, SREBF2, RTCB, ATF4, GLI1, YY1, FOXO1, HIF1A, SRF
